T-box(Ser) regulon
Streptococcus uberis 0140J, RegPrecise 3

Biological process: Amino acid metabolism
Effector: Ser-tRNA
Regulator family: RF00230
Regulog: T-box(Ser) - Streptococcaceae
Regulator type: RNA regulatory element
Size: 1 genes in 1 operons
Method: comparative genomics reconstruction; positions are relative to the first gene's start codon

Regulated operons:
- serS. Element: TAACATATCGGATAA... at -207 (score 69.3). Genes: serS (SUB1489): Seryl-tRNA synthetase (EC 6.1.1.11).
